MNXR171314: alcohol dehydrogenase [NAD(P)+]

Reaction: tetradecanal (MNXM13002) + H(+) (MNXM1) + NADPH (MNXM738702) = tetradecan-1-ol (MNXM33011) + NADP(+) (MNXM5)
Mass and charge balanced.
EC numbers: 1.1.1.71 (alcohol dehydrogenase [NAD(P)(+)])

The same reaction in each source database:
- Rhea 59456: tetradecan-1-ol + NADP(+) = tetradecanal + NADPH + H(+)
- ModelSEED rxn36137 (alcohol dehydrogenase [NAD(P)+]; ALCOHOL-DEHYDROGENASE-NADP+-RXN.c.metaexp.CPD-7875_CPD-7886_NADP_NADPH; alcohol dehydrogenase [NAD(P)]; alcohol:NAD(P)+ oxidoreductase; aldehyde reductase (NADPH/NADH); retinal reductase): NADP + 1-tetradecanol = NADPH + H+ + tetradecanal
